Drug group: Surlorian
KEGG drug group DG03360

## Members
  D13172  Surlorian (USAN/INN)
  D13173  Surlorian fumarate (USAN)
